Proposed sequence of events in MS
Axon‐Myelin Unit Blistering as Early Event in MS Normal Appearing White Matter. Antonio Luchicchi, et al. Ann Neurol. 2021 Apr;89(4):711-725. PMC8048993, F6

Proposed sequence of events in MS. Graphic representation of the hypothesized cascade of mechanisms involved in AMS imbalance in MS. Red pathways 1a (as indicated by arrows) shows the possible instigator in AMS imbalance. Elongation of the Ranvier's node might induce a re‐distribution of Nav channels (eg, the persistent firing channels Nav1.6). High axonal Na+ entrance might promote an NCX inversion increasing the intracellular Ca2+ entrance (2, blue pathway), resulting in a higher probability of glutamate release from axon to myelin. At the same time, myelin lipid aberrations (red pathway, 1b) might reduce the axonal shielding from external ions, favoring Ca2+ entrance in the axon (where Cav are expressed). This effect might also add to that shown in 1a. Higher glutamate release triggers Ca2+ increase in the myelin, activating PAD enzymes to citrullinate myelin proteins (black pathway, 4). Release of citrullinated proteins might instigate an immune response against the debris. Ca2+ entrance might also activate the calpain‐cathepsin axis, detrimental for lysosomes, which ultimately would promote dMAG formation (violet pathway, 5). This effect instigates myelin detachment from its axon. Finally, Ca2+ increase in the myelin can also favor the translocation of PLA‐Iva enzymes, which affects the lysosomal functionality and lead to lipid biochemical changes. The latter alteration may consequently make the lipid membrane more permeable to external ions (including Ca2+, brown pathway, 6). Detachment of myelin causes the retrieved blisters (7), causing AMS instability and hampering the lactate‐dependent signal to axonal mitochondria, instigating virtual hypoxia, axonal swelling (8), and, ultimately due to insufficient axonal trophic support, axonal degeneration (9). AMS = axo‐myelinic synapse; dMAG = degraded myelin associated glycoprotein; MAG = myelin associated glycoprotein; MS = multiple sclerosis; PAD = peptidyl arginine deiminase.
